Pathway figure: c-Met/INSR crosstalk in hepatocytes
Paper: The Role of Hepatocyte Growth Factor (HGF) in Insulin Resistance and Diabetes. Alexandre G. Oliveira, et al. Front Endocrinol (Lausanne). 2018;9:503. PMC6125308, F2
Candidate Homo sapiens genes, from OCR of the figure and alias matching: HGF, IRS1, INSR

Caption: c-Met/INSR crosstalk in hepatocytes. The c-Met/INSR complex increases the recruitment of IRS-1 and 2 and thereby amplifies the insulin signaling pathway in hepatocytes. Adapted from Fafalios et al. ().
